SAP30L
Organism: Homo sapiens
Identifier: Q9HAJ7
Protein name: Histone deacetylase complex subunit SAP30L

Regulation collected from pathway and interaction resources:
1. Binding partners, no direction known: FEZ1 [HPRD, Lit-BM-17; PMID 16484223]; SIN3A [BioGRID, HINT; PMID 18070604, 16820529, 21258344]

Intercellular roles and location: intracellular